Relations of Homo sapiens CCL5 in Comparative Toxicogenomics Database, through Pathway Commons
Pathway Commons computed the links between genes from records about chemicals. Many just mean that two genes share a chemical or a treatment in the cited papers.

CCL5 catalyses a step that precedes the step catalysed by IL1B [PMID 12797483]; PTH [PMID 10984371, 15891005]; VDR [PMID 10984371, 15883634, 16048257].
CCL5 changes the state of ALG2 [PMID 10984371, 18997320]; ALOX5 [PMID 7577949, 10984371]; ALPP [PMID 10984371, 16815919]; ANXA5 [PMID 10984371, 11578147, 16076491]; AOC1 [PMID 10984371, 12072962]; ATP5PF [PMID 12797483, 15949477]; BCL2 [PMID 12797483, 17136320]; BID [PMID 10984371, 12797483, 19284563, 19464277, 23660334]; CALM1 [PMID 10984371, 15381065, 15628869]; CAPN1 [PMID 10984371, 31398423]; CASP3 [PMID 12797483, 19464277, 23660334, 26884717]; CASR [PMID 10984371]; CDK5R1 [PMID 10984371, 18242949]; CP [PMID 10984371, 17242517]; EP300; F8 [PMID 10984371, 11513607]; GABBR1 [PMID 10984371, 15627515]; GABBR2 [PMID 10984371, 15627515]; GAST [PMID 9277405, 10984371]; IL1B [PMID 10984371, 21320518]; IL2 [PMID 10984371, 12797483, 21320518, 22429591]; ITGB1BP2 [PMID 10984371, 23184943]; ITIH1 [PMID 10984371, 16768462]; ITIH2 [PMID 10984371, 16768462]; MAPK1.
CCL5 changes the state of MAPK3; MARCO [PMID 10984371, 18836211]; MGP [PMID 10984371, 18369157]; MMP2 [PMID 10984371, 11929863, 12797483, 17561096, 22314268]; MMP9 [PMID 10984371, 22314268]; OCLN [PMID 10984371, 11054866]; PARP1 [PMID 12797483, 24100277]; PCDH19 [PMID 10984371, 18469813]; PRL [PMID 6197504, 10984371]; PRLR [PMID 6197504, 10984371]; PRNP [PMID 12797483, 19697239]; PTK2 [PMID 10640419, 10984371, 11054866, 12797483, 16124896, 17888894 and 6 more]; RYR1 [PMID 10984371, 15381065, 15628869]; S100A13 [PMID 10984371, 16766622]; S100A2 [PMID 10984371, 17239974]; S100A8 [PMID 10984371, 17050004]; S100A9 [PMID 10984371, 17050004]; SOD1 [PMID 10984371]; STAT3; SUGT1 [PMID 10984371, 23184943]; TJP1 [PMID 10984371, 11054866]; TNFAIP6 [PMID 10984371, 16768462]; TNNC1 [PMID 10984371, 18212018]; TP53 [PMID 12797483, 17136320, 22886373]; UMOD [PMID 10984371, 35263610].
CCL5 changes the state of WNT5A [PMID 10984371, 24658506].
CCL5 controls consumption of ethanol [PMID 12797483].
CCL5 controls expression of KLF5; MMP9; SOD1; STAT3.
CCL5 controls production of reactive oxygen species [PMID 12797483].
CCL5 has its expression controlled by AHR; ALB [PMID 16908450]; CAMP; EGFR [PMID 16908450]; IFNG [PMID 21878375]; IL17A [PMID 29501574]; IL1B [PMID 21878375, 32613381]; IL4 [PMID 23688403]; INS [PMID 32613381]; NLRP10 [PMID 29501574]; PTGER2 [PMID 16784723]; PTGER3 [PMID 16784723]; PTPN6 [PMID 18441283]; TGFB1 [PMID 21768398]; TLR2; TNF [PMID 21146893, 21878375, 32613381].
CCL5 has its state changed by ABCC1 [PMID 10919993, 12485947, 12504668, 15498506, 15561710, 15845416 and 1 more]; ABCC2 [PMID 10359894, 10919993, 13678430, 29681089, 32487172]; ABCG2 [PMID 10919993, 20332504]; AGT [PMID 13678430, 29084084]; AGTR1 [PMID 10359894, 10919993, 26599707, 32487172]; AHCY [PMID 16225753, 18487201]; AKR1C3 [PMID 21910479, 21963154]; AKR7A2 [PMID 10919993, 21910479, 21963154, 22001351]; ALB [PMID 11961005, 21963154]; ALOX5 [PMID 10698703, 21963154]; AOC3 [PMID 16081681, 21963154]; APP [PMID 10359894, 10919993, 12192006, 21963154, 24276282, 32487172 and 1 more]; ATOX1 [PMID 21963154, 32278528]; ATP7A [PMID 11350187, 14985339, 15467011, 15923132, 21336677, 21963154 and 6 more]; ATP7B [PMID 10919993, 16549536, 21963154, 24368744, 24522273, 32278528]; BDNF [PMID 13678430, 17172126]; BGN [PMID 10919993, 35234341]; BICD1 [PMID 10359894, 10919993, 31846791, 32487172]; BMI1 [PMID 10919993, 21445297]; CAT [PMID 7491977, 9825118, 10359894, 10919993, 11297530, 11641398 and 11 more]; CAV1 [PMID 13678430, 18296501]; CD28 [PMID 13678430, 14607919]; CDH13 [PMID 10359894, 10919993, 30476760, 32487172]; CLDN3 [PMID 21963154, 23053666]; CLDN4 [PMID 21963154, 23053666].
CCL5 has its state changed by CPD [PMID 13678430, 21688280]; CPS1 [PMID 13678430, 14718356]; CSF1 [PMID 8193360, 13678430]; CSF1R [PMID 7884313, 13678430]; CSF2 [PMID 8193360, 13678430, 21963154, 37871686]; CXCL8 [PMID 10919993, 28238931]; CYP1A1 [PMID 10359894, 10919993, 21963154, 25061110, 29627601, 29681089 and 2 more]; CYP1A2 [PMID 10359894, 10919993, 21963154, 25061110, 29681089, 31102647 and 1 more]; CYP2B6 [PMID 10359894, 10919993, 29681089, 32487172]; CYP2C19 [PMID 10359894, 10919993, 29681089, 31102647, 32487172]; CYP2C9 [PMID 21963154, 25061110]; CYP2D6 [PMID 10359894, 10919993, 21963154, 25061110, 29681089, 31102647 and 1 more]; CYP2E1 [PMID 10573527, 10919993, 13678430, 18845238, 21963154, 25061110]; CYP3A4 [PMID 10919993, 21963154, 25061110, 25451576, 27485346, 31102647]; CYP3A5 [PMID 10919993, 26302866]; CYP4A11 [PMID 21963154, 25061110]; DCXR [PMID 21963154, 28595002]; DDAH2 [PMID 13678430, 32135237]; DDC [PMID 11445284, 16225753]; DEK [PMID 10919993, 28558019]; EDN1 [PMID 11187978, 13678430]; EPO [PMID 10919993, 22013135]; ESR1 [PMID 13678430, 18296501]; F2 [PMID 8408661, 13678430, 22244921]; FLOT1 [PMID 19073995, 22300531, 22669515].
CCL5 has its state changed by FLOT2 [PMID 19073995, 22300531, 22669515]; GCLC [PMID 10919993, 11673643, 12504668, 16599007, 17724089, 18556457 and 3 more]; GCLM [PMID 10919993, 12975258, 13678430, 17724089, 32715377]; GEMIN4 [PMID 10359894, 10919993, 32487172]; GH1 [PMID 16225753, 17311540, 17324600]; GPX1 [PMID 8824885, 21963154]; GRB14 [PMID 10359894, 10919993, 27281273, 32487172]; GSK3B [PMID 10919993, 25246272]; GSS [PMID 10919993, 18487201]; GSTA1 [PMID 10919993, 16890185]; GSTM1 [PMID 10919993, 21925487, 25420021]; GSTP1 [PMID 10359894, 10919993, 22228263, 24117884, 30477822, 32487172]; HLA-DRB1 [PMID 13678430, 17075829]; HMOX1 [PMID 10919993, 13678430, 15602829, 20888885]; HPSE [PMID 17121850, 21963154]; HTN3 [PMID 18975018, 21963154]; IAPP [PMID 21963154, 23793354]; IFNG [PMID 10205001, 11161985, 11520904, 11529938, 11907163, 12244038 and 14 more]; IGF1 [PMID 21963154, 22843358]; IL13 [PMID 21963154, 24518246]; IL1A [PMID 13678430, 16968468]; IL1B [PMID 7519435, 8903404, 8982730, 9312173, 9576743, 9698594 and 25 more]; IL1F10 [PMID 10359894, 10919993, 31846791, 32487172]; IL1RN [PMID 10359894, 10919993, 31846791, 32487172]; IL4 [PMID 12115740, 13678430].
CCL5 has its state changed by IL5 [PMID 13678430, 18206661]; IL6 [PMID 10359894, 10919993, 25133672, 26911440, 32487172]; INS [PMID 10919993, 13678430, 16373398, 21963154, 22031853, 23504962 and 2 more]; KCNQ1 [PMID 10359894, 10919993, 27281273, 32487172]; KEAP1 [PMID 10919993, 21972102]; KLF4 [PMID 10919993, 21833590]; KNG1 [PMID 10535458, 12672649, 13678430]; LEP [PMID 9312173, 13678430]; MIR149 [PMID 10359894, 10919993, 32487172, 34331613]; MPO [PMID 10919993, 31288001]; MTHFR [PMID 7647779, 16225753, 19646848, 21963154, 24583748]; MYC [PMID 10919993, 12226097]; NAT2 [PMID 10359894, 10919993, 29681089, 32487172]; NFE2L2 [PMID 10919993, 11287661, 19608619, 20124447, 22546375, 24211276 and 3 more]; NNMT [PMID 10919993, 31909875]; NOS1 [PMID 10206825, 10956627, 13678430, 17098364, 25766886]; NOS2 [PMID 8975779, 9288130, 9706149, 9743513, 10188978, 10450786 and 60 more]; NOS3 [PMID 10956627, 11740345, 12677255, 13678430, 15207323, 15956360 and 12 more]; NOX5 [PMID 13678430, 18556569]; NPPB [PMID 16333235, 16782692, 20339970]; NQO1 [PMID 9343371, 10919993, 13678430, 15044633, 17490654, 19608619 and 2 more]; OTUB1 [PMID 10919993, 35234341]; PARK7 [PMID 10919993, 18331584]; PDGFRB [PMID 10919993, 29857117]; PIK3CA [PMID 13678430, 25601987].
CCL5 has its state changed by PON1 [PMID 10919993, 20079818]; PON3 [PMID 10919993, 20079818]; POR [PMID 20561902, 21215309, 21963154, 25061110, 27558805, 29058724]; PPARG [PMID 13678430, 16527820]; PRDX1 [PMID 21963154]; PRKAA1 [PMID 13678430, 20580385]; PRKAA2 [PMID 10359894, 10919993, 29753072, 32487172]; PRKCD [PMID 21963154, 25523949]; PRL [PMID 13678430, 21688280]; PRNP [PMID 17112476, 21963154]; PSEN1 [PMID 10359894, 10919993, 32487172, 33971107]; PTGS2 [PMID 13678430, 21300668]; PTMA [PMID 10919993, 19442654]; PTPRD [PMID 10359894, 10919993, 27281273, 32487172]; RFK [PMID 10919993, 21308351]; SCO1 [PMID 21563821, 21963154]; SCO2 [PMID 21563821, 21963154, 23345593]; SELENBP1 [PMID 21878375, 21963154, 23720494, 29255262]; SIRT6 [PMID 21963154, 36356655]; SLC22A3 [PMID 15679717, 17920670]; SLC31A1 [PMID 21963154, 25594011, 32278528]; SLC31A2 [PMID 21963154, 24522273]; SLC39A2 [PMID 10919993, 18385089]; SLC39A8 [PMID 18556457, 26138014]; SLC45A4 [PMID 21963154, 29058724].
CCL5 has its state changed by SLC7A11 [PMID 10919993, 35234341]; SLC7A7 [PMID 11544277, 13678430]; SLCO1B1 [PMID 10359894, 10919993, 16479312, 29681089, 32487172]; SLCO1B3 [PMID 10359894, 10919993, 29681089, 32487172]; SMIM1 [PMID 21963154, 23720494]; SNCA [PMID 10919993, 21963154, 27026137, 27424009]; SOD1 [PMID 8824885, 12489993, 13678430, 21963154]; SOD2 [PMID 10359894, 10464329, 10919993, 11297530, 11929863, 12538496 and 14 more]; SP1 [PMID 18556457, 26138014]; SRC [PMID 13678430, 18296501]; TAB2 [PMID 10359894, 10919993, 32487172]; TGFB1 [PMID 10919993, 11260395, 14732287, 34769192]; TNF [PMID 7534305, 9374527, 9535218, 10802230, 10919993, 12723939 and 17 more]; TP53 [PMID 10919993, 12967322]; TRPV1 [PMID 10359894, 10919993, 26599707, 32487172]; TYR [PMID 10919993, 20685355]; UBE2E2 [PMID 10359894, 10919993, 27281273, 32487172]; VDR [PMID 16782692, 27450565]; VEGFA [PMID 21963154, 31162603]; VPS26A [PMID 10359894, 10919993, 27281273, 32487172]; XDH [PMID 13678430, 20888885]; XPC [PMID 10359894, 10919993, 26655675, 32487172].
CCL5 is affected by (+)-catechin [PMID 35883890]; (-)-anisomycin [PMID 20116850]; (-)-demecolcine [PMID 23649840]; (R)-noradrenaline [PMID 16782692]; 1,4-benzoquinone [PMID 17572062]; 1,4-phenylenediamine [PMID 27585668]; 1-Aminopyrene [PMID 19879285]; 1-chloro-2,4-dinitrobenzene [PMID 20488241]; 1-nitropyrene [PMID 19879285]; 14-Deoxy-11,12-didehydroandrographolide [PMID 27089844]; 15-deoxy-delta(12,14)-prostaglandin J2 [PMID 23688403]; 17beta-estradiol [PMID 16842799, 17404688, 21185374]; 2,3,7,8-tetrachlorodibenzodioxine [PMID 12200463, 14761676, 22808131, 26377647]; 2-(2-amino-3-methoxyphenyl)chromen-4-one [PMID 10919993, 19016906, 21297082]; 2-naphthylamine [PMID 18247414]; 2-tert-butylhydroquinone [PMID 30806763]; 3,3',5-triiodo-L-thyronine [PMID 14761676]; 7,12-dimethyltetraphene [PMID 12200463]; 7-ketocholesterol [PMID 24895526]; 9,10-anthraquinone [PMID 23333790]; 9-hydroxycanthin-6-one [PMID 29225138]; Arsenic [PMID 25304211]; Benzethonium [PMID 20116850]; CD437 [PMID 12958071]; Chitosamine [PMID 18080321].
CCL5 is affected by Copper [PMID 21963154, 24690739]; Dasatinib [PMID 17962511]; FREE Fe [PMID 20368581]; GW 1929 [PMID 18158351]; Glucosamine [PMID 18080321]; Glucose [PMID 17178593, 31655124, 32613381, 32942007]; Iron [PMID 20368581]; Itraconazole [PMID 23688403]; Luliconazole [PMID 23688403]; Methylbenzethonium chloride [PMID 20116850]; N(alpha)-methyl-L-tryptophan [PMID 22595364, 31054353]; N-acetyl-L-cysteine [PMID 11167962, 26138014, 33146789]; Nicotine [PMID 18247414]; Proscillaridin [PMID 20116850]; Resveratrol [PMID 24707119, 24895526]; Rosiglitazone [PMID 18158351]; S-(1,2-dichlorovinyl)-L-cysteine [PMID 35811015]; S-butyl-DL-homocysteine (S,R)-sulfoximine [PMID 11167962]; S-nitrosoglutathione [PMID 13678430]; SB 203580 [PMID 10919993, 11167962, 16908450, 19100307]; Sodium oleate [PMID 32613381]; Vincristine [PMID 23649840]; Vitamin E [PMID 16797527]; albuterol [PMID 15679717]; aldehyde [PMID 25014914].
CCL5 is affected by alexidine [PMID 20116850]; all-trans-retinoic acid [PMID 15498508, 17118196]; alpha phellandrene [PMID 25075043]; aluminium hydroxide [PMID 18390722]; amorolfine [PMID 23688403]; antimycin A [PMID 20116850]; apocynin [PMID 22414048]; arecoline [PMID 21297082]; aripiprazole [PMID 31476115]; arsenite(3-) [PMID 22959463]; asbestos [PMID 25162674]; beclomethasone [PMID 8534483, 10903220, 14643170, 15679717]; benzene [PMID 11306435, 33064461]; benzene-1,2,4-triol [PMID 17572062]; benzo[a]pyrene [PMID 11306435, 12200463, 18247414, 22228805, 27901495]; beryllium sulfate [PMID 16314022]; beta-Funaltrexamine [PMID 11106302]; beta-naphthoflavone [PMID 32858204]; bezafibrate [PMID 12126966, 12586603]; bis(2-chloroethyl) sulfide [PMID 17620002]; budesonide [PMID 10903220, 14643170]; butanal [PMID 26079696]; butenafine [PMID 23688403]; cadmium atom [PMID 35301059]; cadmium dichloride [PMID 26138014].
CCL5 is affected by camptothecin [PMID 20116850]; cannabidiol [PMID 31250491]; cannabinoid [PMID 31250491]; carcinogenic agent [PMID 22269147]; catechol [PMID 17572062]; cephaeline [PMID 20116850]; cerium trichloride [PMID 28954213]; chenodeoxycholic acid [PMID 12126966, 21224055]; cinnamaldehyde [PMID 20488241]; clopidogrel [PMID 16856976]; codeine [PMID 17441793]; crocidolite asbestos [PMID 29523930]; cycloheximide [PMID 21146893, 22121136]; cyfluthrin [PMID 31330490]; deguelin [PMID 28529457]; deoxynivalenol [PMID 22968694, 27757495, 35925383]; dequalinium [PMID 20116850]; desipramine [PMID 17477857]; dexamethasone [PMID 16908450, 27568862]; digitoxigenin [PMID 20116850]; digoxin [PMID 20116850]; dimethyl sulfoxide [PMID 21878375]; dinitrogen [PMID 30711708]; dioxygen [PMID 27103661, 35883890]; disulfiram [PMID 24690739].
CCL5 is affected by diuron [PMID 35967413]; doxorubicin [PMID 29803840]; emetine [PMID 20116850]; endosulfan [PMID 28108160]; enilconazole [PMID 32201337]; ethanol [PMID 28763032]; ethyl acetate [PMID 11306435]; ethylene glycol bis(2-aminoethyl)tetraacetic acid [PMID 21245013]; fenofibrate [PMID 12126966, 12586603]; fexofenadine [PMID 15460210]; flunisolide [PMID 10903220]; fluoxetine [PMID 17477857]; fluticasone [PMID 9150321, 10903220, 14643170]; folic acid [PMID 25629700, 28752528, 34619300]; formaldehyde [PMID 23649840, 28937961]; formoterol fumarate [PMID 15679717]; fragrance [PMID 24768652]; fucoidan [PMID 16201850]; fulvestrant [PMID 12154049]; fumonisin B1 [PMID 27757495]; glutathione [PMID 10919993]; helenalin [PMID 23688403]; heparan sulfate [PMID 21963154]; hesperetin [PMID 24707119]; hexadecanoic acid [PMID 32613381].
CCL5 is affected by homocysteine [PMID 16225753]; hydrogen peroxide [PMID 18441283, 21963154]; hydrolysable tannin [PMID 15976037]; hydroquinone [PMID 17572062]; hydroxytyrosol [PMID 16797527]; ionomycin [PMID 17572062, 17685462]; isotretinoin [PMID 15972972]; kaempferol [PMID 16797527]; ketoconazole [PMID 16784723, 23688403]; lanatoside C [PMID 20116850]; lead(II) chloride [PMID 16099135]; lipopolysaccharide [PMID 15289356, 15460210, 16099135, 16225753, 16366002, 16367934 and 26 more]; maraviroc [PMID 15644495]; meclocycline [PMID 20116850]; melatonin [PMID 31330490]; methionine sulfoximine [PMID 20116850]; methotrexate [PMID 17400583, 19100307, 21678067]; methylisothiazolinone [PMID 30806763]; methylmercury chloride [PMID 24213012, 29581082]; minocycline [PMID 20116850]; morphine [PMID 11106302]; mutagen [PMID 22269147]; naloxone [PMID 11106302]; naringin [PMID 21500970]; nickel atom [PMID 24768652, 25583101].
CCL5 is affected by nickel dichloride [PMID 18437699]; nickel sulfate [PMID 16099135, 18202158]; nitric oxide [PMID 13678430]; nitric oxide donor [PMID 13678430]; nitrogen dioxide [PMID 27206323]; norethisterone acetate [PMID 16842799]; o-anisidine [PMID 28089782]; oxytetracycline [PMID 20116850]; ozone [PMID 24641287, 31476115]; palmatine [PMID 20116850]; paracetamol [PMID 15578514, 29067470]; paraquat [PMID 36108500]; pentachlorophenol [PMID 35550411]; pentanal [PMID 26079696]; peptide [PMID 29348435]; perfluorooctanoic acid [PMID 36326898, 37738295]; pevonedistat [PMID 24634471]; phloretin [PMID 24707119]; phorbol 13-acetate 12-myristate [PMID 17572062, 17685462]; pioglitazone [PMID 18158351]; platycodin D [PMID 27743553]; poly(I:C) [PMID 23688403, 24709138, 25780039]; poly(amido amine) [PMID 23806026]; polychlorobiphenyl [PMID 14761676]; polymyxin B2 [PMID 29348435].
CCL5 is affected by prazosin [PMID 16782692]; progesterone [PMID 17404688, 21768398]; propanal [PMID 26079696]; propidium [PMID 20116850]; prostaglandin E2 [PMID 16303787, 16784723]; quartz [PMID 27917503]; quercetin [PMID 16797527]; raloxifene hydrochloride [PMID 12154049, 16842799]; silibinin [PMID 24707119]; silicon dioxide [PMID 19073995, 22300531, 23221170, 23806026, 25351596, 25895662 and 1 more]; silver molecular entity [PMID 30711708]; simvastatin [PMID 17112859, 17183729]; sodium arsenite [PMID 28229933, 37682722]; sodium dichromate [PMID 17685462]; sodium dodecyl sulfate [PMID 16099135, 31734321]; succimer [PMID 26378955]; sulindac [PMID 16159934]; tacrolimus hydrate [PMID 15948978]; tamibarotene [PMID 15498508]; telmisartan [PMID 18158351]; temozolomide [PMID 31758290]; terbinafine [PMID 16784723, 23688403]; titanium dioxide [PMID 19695317, 20005940, 23557971, 30711708]; tofacitinib [PMID 22121136]; toluene 2,4-diisocyanate [PMID 16908450].
CCL5 is affected by triamcinolone acetonide [PMID 10903220]; troglitazone [PMID 19140230]; ursodeoxycholic acid [PMID 21146893]; vanadyl sulfate [PMID 18684396].
CCL5 is in a complex with AHR; CCR5.